UDP-N-acetyl-alpha-D-glucosamine biosynthesis in Shewanella piezotolerans (strain WP3 / JCM 13877)

Class: Nucleotide-sugar biosynthesis

Sub-pathway: N-acetyl-alpha-D-glucosamine 1-phosphate from alpha-D-glucosamine 6-phosphate (route II)
Step 2 of 2: Bifunctional protein GlmU, gene glmU (swp_5151), UniProt B8CVU0, EC 2.7.7.23, 2.3.1.157
  alpha-D-glucosamine 1-phosphate + acetyl-CoA = N-acetyl-alpha-D-glucosamine 1-phosphate + CoA + H(+) [RHEA:13725]
  N-acetyl-alpha-D-glucosamine 1-phosphate + UTP + H(+) = UDP-N-acetyl-alpha-D-glucosamine + diphosphate [RHEA:13509]
  Cofactors: Mg(2+)
  Location: Cytoplasm
  Function: Catalyzes the last two sequential reactions in the de novo biosynthetic pathway for UDP-N-acetylglucosamine (UDP-GlcNAc). The C-terminal domain catalyzes the transfer of acetyl group from acetyl coenzyme A to glucosamine-1-phosphate (GlcN-1-P) to produce N-acetylglucosamine-1-phosphate (GlcNAc-1-P), which is converted into UDP-GlcNAc by the transfer of uridine 5-monophosphate (from uridine 5-triphosphate), a reaction catalyzed by the N-terminal domain.
  Evidence for the pathway: by sequence model

Sub-pathway: UDP-N-acetyl-alpha-D-glucosamine from N-acetyl-alpha-D-glucosamine 1-phosphate
Step 1 of 1: Bifunctional protein GlmU, gene glmU (swp_5151), UniProt B8CVU0, EC 2.7.7.23, 2.3.1.157
  alpha-D-glucosamine 1-phosphate + acetyl-CoA = N-acetyl-alpha-D-glucosamine 1-phosphate + CoA + H(+) [RHEA:13725]
  N-acetyl-alpha-D-glucosamine 1-phosphate + UTP + H(+) = UDP-N-acetyl-alpha-D-glucosamine + diphosphate [RHEA:13509]
  Cofactors: Mg(2+)
  Location: Cytoplasm
  Evidence for the pathway: by sequence model
